Metabolic pathway related to the PMLA biosynthesis based on the metabolomics data (color in red and green represent up-regulated and down-regulated metabolites)
Effects of corn steep liquor on β-poly(l-malic acid) production in Aureobasidium melanogenum. Genan Wang, et al. AMB Express. 2020;10:211. PMC7708538, Fig. 5
